Curated chemical-gene interactions, Comparative Toxicogenomics Database
Organism: Homo sapiens

The compound results in increased expression of mRNA:
- BAX, CDKN1A (PMID 23769964)

The compound results in increased activity of protein:
- CASP3 (PMID 23769964)

Effects on cell and tissue processes:
- the compound results in increased negative regulation of mitotic cell cycle, in Keratinocytes, Cell Line (PMID 23769964)
- the compound affects positive regulation of apoptotic process, in Keratinocytes, Cell Line (PMID 23769964)
- the compound affects regulation of lysosomal membrane permeability, in Keratinocytes, Cell Line (PMID 23769964)
- the compound affects regulation of mitochondrial membrane permeability involved in apoptotic process, in Keratinocytes, Cell Line (PMID 23769964)
- the compound affects singlet oxygen-mediated programmed cell death, in Keratinocytes, Cell Line (PMID 23769964)

Compound: CDRI-97-78 (MeSH C574493)
